R + Se-Adenosylselenomethionine <=> CH3-R + Se-Adenosyl-L-selenohomocysteine
KEGG reaction R04939

[Equation]
R + Se-Adenosylselenomethionine <=> CH3-R + Se-Adenosyl-L-selenohomocysteine

[Compounds]
  Se-Adenosylselenomethionine (C05691, C15H23N6O5Se)
  Se-Adenosyl-L-selenohomocysteine (C05692, C14H20N6O5Se)
  R (C05693)
  CH3-R (C05694)

[Substrate-product pairs]
  Se-Adenosylselenomethionine / Se-Adenosyl-L-selenohomocysteine (RC01244)

[Enzymes]
  (EC 2.1.1.-)

[Orthologs]
  tRNA N(3)-methylcytidine methyltransferase METTL6 (METTL6, K00599): human BUD23, METTL6, HEMK1, METTL2B; Arabidopsis AT1G54650, AT2G26200
